Data on one enzyme class from the literature (BRENDA) (part 2 of 3)
Reaction: ATP + L-valine + tRNAVal = AMP + diphosphate + L-valyl-tRNAVal
Natural substrates and products in Saccharomyces cerevisiae: functional and evolutionary aspects of basic faced alpha helices, structural elements of aminoacyl-tRNA synthetases, overview [Massey 2006]; ATP + L-valine + tRNAVal -> AMP + diphosphate + L-valyl-tRNAVal [Chang 2006]
Substrates and products in Saccharomyces cerevisiae: ATP + L-valine + tRNAVal -> AMP + diphosphate + L-valyl-tRNAVal [Bhanot 1974, Freist 1976, Bee 1989b, Felter 1981, Black 1983, Black 1985, Chang 2008]; 2-chloroadenosine 5'-triphosphate + L-valine + tRNAVal -> 2-chloroadenosine 5'-monophosphate + diphosphate + L-valyl-tRNAVal [Freist 1976]; formycin 5'-triphosphate + L-valine + tRNAVal -> formycin 5'-monophosphate + diphosphate + L-valyl-tRNAVal [Freist 1976]; tubercidin 5'-triphosphate + L-valine + tRNAVal -> tubercidin 5'-monophosphate + diphosphate + L-valyl-tRNAVal [Freist 1976]; redundancy of non-AUG initiators is a mechanism to enhance the efficiency of translation in yeast [Chang 2006]
Cofactors in Saccharomyces cerevisiae: ATP [Chang 2006]
Metals and ions in Saccharomyces cerevisiae: Mg2+ [Chang 2006]
Inhibitors (-) in Saccharomyces cerevisiae: arsenite [Black 1983]; reductive activation of the enzyme is strongly inhibited by 0.001-0.30 mM unsaturated fatty acids, or by diethylstilbestrol [Black 1985]
KM in Saccharomyces cerevisiae: 0.00062 mM for tRNAVal [Bhanot 1974]; Km-values of ATP analogs [Freist 1976]; 0.00019 mM for tRNAVal (substrate from cytoplasm, , mitochondrial enzyme) [Felter 1981]; 0.00165 mM for tRNAVal (substrate from mitochondria, , mitochondrial and cytoplasmic enzyme) [Felter 1981]; 0.0002 mM for L-valyl-tRNAVal [Chang 2008]; 0.001 mM for L-valyl-tRNAVal (DELTA32-71 mutant) [Chang 2008]
kcat in Saccharomyces cerevisiae: 0.06 s-1 for L-valyl-tRNAVal (DELTA32-71 mutant) [Chang 2008]; 0.2 s-1 for L-valyl-tRNAVal [Chang 2008]
Specific activity in Saccharomyces cerevisiae: 0.42 µmol/min/mg [Bhanot 1974]
Localisation in Saccharomyces cerevisiae: cytoplasm [Felter 1981, Massey 2006, Chang 2006]; mitochondrion [Felter 1981, Massey 2006, Chang 2006]
Variants in Saccharomyces cerevisiae: substitution of the AUG initiator of the mitochondrial ValRS isozyme, ATG1 of VAS1, with redundant ACG triplets, mutation of ATG1 to GCG deprived the construct of its mitochondrial activity, redundant ACG triplets could effectively substitute for ATG1 in initiation of the mitochondrial enzyme, while a single ACG triplet could hardly do so [Chang 2006]; DELTA1-97 (deletion of N-terminal polypeptide extension of 97 residues, which is absent in bacteria, severely impairs tRNA binding, aminoacylation, and complementation activities of the enzyme. This N-domain-deleted yeast valyl-tRNA synthetase mutant can be rescued by fusion of the equivalent domain from its human homologue) [Chang 2008]; DELTA32-71 (deletion of a lysine rich insert impairs aminoacylation activity of the enzyme in vitro but aminoacylation activity is still significantly higher than in DELTA1-97 mutant. Km: 0.001 mM (L-valyl-tRNAVal), kcast: 0.06/sec (L-valyl-tRNAVal)) [Chang 2008]; fusion of the N-terminal 97 residue domain of the yeast enzyme or its human counterpart to Escherichia coli glutaminyl-tRNA synthetase enables the otherwise inactive prokaryotic enzyme to function as a yeast enzyme in vivo. Different from the native yeast enzyme, which shows different affinities toward mixed tRNA populations, the fusion enzyme exhibites similar binding affinities for all yeast tRNAs [Chang 2008]
Subunits in Saccharomyces cerevisiae: monomer (1 * 140000, SDS-PAGE) [Bhanot 1974]; monomer (1 * 125000, SDS-PAGE) [Bee 1989b]; the enzyme possesses N terminal alpha-helices with basic residues distributed asymmetrically, on a single face of the helix, termed basic faced alpha helices, BFAHs, which are unique to the aminoacyl-tRNA synthetases, structural analysis, determination of distribution of basic residues within protein secondary structure by Fourier analysis, functional and evolutionary aspects of these structural features, overview [Massey 2006]
Molecular weight in Saccharomyces cerevisiae: 137000 Da (gel filtration) [Bhanot 1974]; 140000 Da (1 * 140000, SDS-PAGE) [Bhanot 1974]; 125000 Da (1 * 125000, SDS-PAGE) [Bee 1989b]; 125000 Da (gel filtration) [Felter 1981]
pH optimum in Saccharomyces cerevisiae: 7.9 (assay at) [Chang 2008]
Stability in Saccharomyces cerevisiae: 20-30% loss of activity after each cycle of freezing and thawing [Felter 1981]
Storage in Saccharomyces cerevisiae: -20°C, stable for at least 1 year [Bhanot 1974]
Cloning in Saccharomyces cerevisiae: gene VAS1, codes for both cytoplasmic and mitochondrial isozymes of ValRS through alternative transcription and translation, expression of wild-type and mutant enzymes in yeast [Chang 2006]; expressed in Saccharomyces cerevisiae as a His-tagged fusion protein [Chang 2008]
Purification in Saccharomyces cerevisiae: using Ni-NTA chromatography [Chang 2008]
Substrates and products in Euglena gracilis: ATP + L-valine + tRNAVal -> AMP + diphosphate + L-valyl-tRNAVal [Colas 1982, Sarantoglou 1980]; ATP + L-valine + tRNAVal -> AMP + diphosphate + L-valyl-tRNAVal (chloroplastic enzyme charges E. coli tRNA and not yeast tRNA, cytoplasmic enzyme is able to aminoacylate yeast tRNA but not E. coli tRNA) [Imbault 1982]
Metals and ions in Euglena gracilis: Ca2+ (no activity) [Imbault 1982]; Co2+ (can partially replace Mg2+ in reaction with chloroplastic enzyme only) [Imbault 1982]; KCl (30 mM: enhances activity of the cytoplasmic enzyme, has no effect on the chloroplastic enzyme, above 30 mM: inhibits activity of cytoplasmic enzyme more strongly than that of chloroplastic enzyme) [Imbault 1982]; Mg2+ (divalent cation required, Mg2+ is most effective) [Imbault 1982]; Mg2+ (optimal Mg2+/ATP ratio is 2.5 for the chloroplastic and 1 for the cytoplasmic enzyme) [Imbault 1982]; Mn2+ (60% of the activation with Mg2+) [Imbault 1982]
Activators (+) in Euglena gracilis: spermine (chloroplastic enzyme: unable to promote aminoacylation in absence of Mg2+. In presence of suboptimal concentrations of Mg2+, spermine can restore maximal activity (not in cytoplasmic enzyme)) [Imbault 1982]
Inhibitors (-) in Euglena gracilis: KCl (above 30 mM: inhibits activity of cytoplasmic enzyme more strongly than that of chloroplastic enzyme, 30 mM: enhances activity of the cytoplasmic enzyme, has no effect on the chloroplastic enzyme) [Imbault 1982]
KM in Euglena gracilis: 0.00005 mM for tRNAVal (of Euglena gracilis) [Imbault 1982, Sarantoglou 1980]; 0.00005 mM for tRNAVal (cytoplasmic enzyme) [Imbault 1982]; 0.00006 mM for tRNAVal (of Euglena gracilis, , chloroplastic enzyme) [Imbault 1982]; 0.00008 mM for tRNAVal (tRNA, of E. coli, , chloroplasmic enzyme) [Imbault 1982]; 0.00008 mM for tRNAVal (tRNA, of yeast, , cytoplasmic enzyme) [Imbault 1982]; 0.015 mM for L-valine (chloroplastic enzyme) [Imbault 1982]; 0.05 mM for L-valine (cytoplasmic enzyme) [Imbault 1982]; 0.05 mM for L-valine (ATP, cytoplasmic enzyme) [Imbault 1982]; 0.07 mM for ATP (cytoplasmic enzyme) [Imbault 1982]; 0.00008 mM for tRNAVal (of Euglena, , cytoplasmic enzyme) [Sarantoglou 1980]; 0.00018 mM for tRNAVal (substrate from cytoplasm, , cytoplasmic enzyme) [Sarantoglou 1980]; 0.05 mM for L-valine [Sarantoglou 1980]; 0.07 mM for ATP [Sarantoglou 1980]
Specific activity in Euglena gracilis: 0.38 µmol/min/mg [Sarantoglou 1980]
Localisation in Euglena gracilis: cytoplasm [Colas 1982, Imbault 1982, Sarantoglou 1980]
Subunits in Euglena gracilis: monomer (1 * 126000, urea-SDS-PAGE) [Colas 1982, Sarantoglou 1980]
Molecular weight in Euglena gracilis: 126000 Da (1 * 126000, urea-SDS-PAGE) [Colas 1982]; 126000 Da (gel filtration) [Sarantoglou 1980]
pH optimum in Euglena gracilis: 7.5-8 (Tris-HCl or cacodylate buffer) [Imbault 1982]
Thermal stability in Euglena gracilis: 40 °C (5 min, chloroplastic enzyme loses 30% of its activity, mitochondrial enzyme 75%) [Colas 1982]
Storage in Euglena gracilis: 4°C, 50 mM potassium phosphate buffer, pH 7.0, 1 mM MgCl2, 0.002 mM L-valine, 100 mM NaCl, 15% v/v 1,2-propanediol, stable for several weeks [Colas 1982]; 4°C, 1 month, less than 20% loss of activity [Sarantoglou 1980]
Substrates and products in Rattus norvegicus: ATP + L-valine + tRNAVal -> AMP + diphosphate + L-valyl-tRNAVal [Godar 1988]
Metals and ions in Rattus norvegicus: KCl (optimal concentration: 25 mM) [Godar 1988]; KCl (50% inhibition at 100 mM) [Godar 1988]; Mg2+ (50% inhibition at 7 mM) [Godar 1988]; Mg2+ (optimal concentration: 4 mM) [Godar 1988]
Inhibitors (-) in Rattus norvegicus: KCl (50% inhibition at 100 mM, optimal activation at 25 mM) [Godar 1988]; Mg2+ (50% inhibition at 7 mM, optimal activation at 4 mM) [Godar 1988]
Ki in Rattus norvegicus: 7 mM for Mg2+ [Godar 1988]
KM in Rattus norvegicus: 0.0009 mM for tRNAVal (tetrameric enzyme form) [Godar 1988]; 0.00092 mM for tRNAVal (monomeric enzyme form) [Godar 1988]; 0.0082 mM for valine (monomeric enzyme form) [Godar 1988]; 0.01 mM for valine (tetrameric enzyme form) [Godar 1988]; 0.029 mM for ATP (tetrameric enzyme form) [Godar 1988]; 0.071 mM for ATP (monomeric enzyme form) [Godar 1988]
Specific activity in Rattus norvegicus: 0.722 µmol/min/mg [Godar 1988]
Source tissue in Rattus norvegicus: liver [Godar 1988]
Subunits in Rattus norvegicus: monomer (1 * 140000, SDS-PAGE) [Godar 1988]; monomer (the high molecular weight valyl-tRNA synthetase is a homotypic tetramer which converts to the monomeric valyl-tRNA synthetase after cleavage of a small peptide) [Godar 1988]; tetramer (4 * 140000, SDS-PAGE, the high molecular weight valyl-tRNA synthetase is a homotypic tetramer which converts to the monomeric valyl-tRNA synthetase after cleavage of a small peptide) [Godar 1988]
Molecular weight in Rattus norvegicus: 140000 Da (1 * 140000, SDS-PAGE) [Godar 1988]; 140000 Da (4 * 140000, SDS-PAGE, the high molecular weight valyl-tRNA synthetase is a homotypic tetramer which converts to the monomeric valyl-tRNA synthetase after cleavage of a small peptide) [Godar 1988]; 145000 Da (sucrose density gradient centrifugation, monomeric enzyme form) [Godar 1988]; 585000 Da (gel filtration, tetrameric enzyme form) [Godar 1988]
pH optimum in Rattus norvegicus: 6-7.5 [Godar 1988]
pH range in Rattus norvegicus: 6-8.5 (pH 6-7.5: optimum, pH 8.5: 50% of maximal activity) [Godar 1988]
Temperature optimum in Rattus norvegicus: 37 °C [Godar 1988]
Temperature range in Rattus norvegicus: no activity detectable at 60°C [Godar 1988]
Thermal stability in Rattus norvegicus: 4 °C (half-life: 90 min) [Godar 1988]; 20 °C (half-life: 30 min, when enzyme is stabilized by 1 mg/ml bovine serum albumin and 50% glycerol) [Godar 1988]
Stability in Rattus norvegicus: bovine serum albumin protects from thermal inactivation [Godar 1988]
Storage in Rattus norvegicus: -180°C, purified enzyme highly unstable, stored immediately after purification at -180°C [Godar 1988]; -20°C, homogenate and ammonium sulfate fraction are stable for 6 months [Godar 1988]
Natural substrates and products in Homo sapiens: functional and evolutionary aspects of basic faced alpha helices, structural elements of aminoacyl-tRNA synthetases, overview [Massey 2006]
Substrates and products in Homo sapiens: ATP + L-valine + tRNAVal -> AMP + diphosphate + L-valyl-tRNAVal [Chang 2008]
Function in Homo sapiens: human valyl-tRNA synthetase and mitochondrial protein elongation factor EF-Tu show suppressing cross-activity on different tRNA mutants in humans and Saccharomyces cerevisiae, mechanism and specificity of suppression, overview. Suppressive activities of wild-type and mutant enzymes, overview [Montanari 2010]
Localisation in Homo sapiens: cytoplasm [Massey 2006]; mitochondrion [Rorbach 2008, Montanari 2010]
Source tissue in Homo sapiens: K-562 cell [Jiang 2005]; myoblast cell line [Rorbach 2008]
Variants in Homo sapiens: DELTA1-97 (an N-domain-deleted yeast valyltRNA synthetase mutant (DELTA1-97) form Saccharomyces cerevisiae can be rescued by fusion of the equivalent domain from its human homologue) [Chang 2008]; fusion of the N-terminal 97 residue domain of human ValRS to Escherichia coli glutaminyl-tRNA synthetase enables the otherwise inactive prokaryotic enzyme to function as a yeast enzyme in vivo. Different from the native yeast enzyme, which shows different affinities toward mixed tRNA populations, the fusion enzyme exhibites similar binding affinities for all yeast tRNAs [Chang 2008]; C25T (site-directed mutagenesis) [Montanari 2010]
Subunits in Homo sapiens: the enzyme possesses N terminal alpha-helices with basic residues distributed asymmetrically, on a single face of the helix, termed basic faced alpha helices, BFAHs, which are unique to the aminoacyl-tRNA synthetases, structural analysis, determination of distribution of basic residues within protein secondary structure by Fourier analysis, functional and evolutionary aspects of these structural features, overview [Massey 2006]
Molecular weight in Homo sapiens: three-dimensional structure of the valyl-tRNA synthetase/elongation factor-1H complex [Jiang 2005]; 140000 Da (gel filtration) [Jiang 2005]
pH optimum in Homo sapiens: 7.9 (assay at) [Chang 2008]
Cloning in Homo sapiens: expressed in Saccharomyces cerevisiae as a His-tagged fusion protein [Chang 2008]; gene VARS2 [Montanari 2010]
Purification in Homo sapiens: using Ni-NTA chromatography [Chang 2008]
Application in Homo sapiens: medicine (a C25U point mutation in the MTTV gene, gene encoding tRNAVal, is associated with a metabolic disorder resulting in the neonatal deaths of numerous siblings. In primary myoblasts and transmitochondrial cybrids established from the proband and offspring, the steady-state levels of the mutated mt-tRNAVal are greater than in the biopsy material, but are still lower than in control myoblasts. Decrease in steady-state mt-tRNAVal observed cell lines is caused by a rapid degradation of the deacylated form of the abnormal mt-tRNAVal. By both establishing the identity of the human mitochondrial valyltRNA synthetase then inducing its overexpression in transmitochondrial cell lines, steady-state levels of the mutated mt-tRNAVal can be partially restored) [Rorbach 2008]
Substrates and products in Mycolicibacterium smegmatis: ATP + L-valine + tRNAVal -> AMP + diphosphate + L-valyl-tRNAVal (tRNA from E. coli or Mycobacterium smegmatis) [Natarajan 1979]; no activity with dATP [Natarajan 1979]
Metals and ions in Mycolicibacterium smegmatis: Ca2+ (at 5 mM, 16% of the activation with Mg2+) [Natarajan 1979]; Mg2+ (optimal concentration: 5 mM) [Natarajan 1979]; Mn2+ (60% of the activation with Mg2+) [Natarajan 1979]
Inhibitors (-) in Mycolicibacterium smegmatis: L-Penicillamine [Natarajan 1979]; p-hydroxymercuribenzoate [Natarajan 1979]
KM in Mycolicibacterium smegmatis: 0.001 mM for valine (tRNA) [Natarajan 1979]; 0.00125 mM for valine [Natarajan 1979]; 0.1 mM for ATP [Natarajan 1979]
Specific activity in Mycolicibacterium smegmatis: 0.0042 µmol/min/mg [Natarajan 1979]
Subunits in Mycolicibacterium smegmatis: tetramer (4 * 30000, SDS-PAGE) [Natarajan 1979]
Molecular weight in Mycolicibacterium smegmatis: 30000 Da (4 * 30000, SDS-PAGE) [Natarajan 1979]; 126000 Da (gel filtration) [Natarajan 1979]
pH optimum in Mycolicibacterium smegmatis: 6.8-7 [Natarajan 1979]
Temperature optimum in Mycolicibacterium smegmatis: 35-40 °C [Natarajan 1979]
Thermal stability in Mycolicibacterium smegmatis: 60 °C (1 min, stable) [Natarajan 1979]; 70 °C (1 min, complete inactivation) [Natarajan 1979]
Storage in Mycolicibacterium smegmatis: 0°C, stable for several months [Natarajan 1979]
Substrates and products in Geobacillus stearothermophilus: ATP + L-valine + tRNAVal -> AMP + diphosphate + L-valyl-tRNAVal [Brand 1986, Kakitani 1986]
KM in Geobacillus stearothermophilus: 0.023 mM for valine (enzyme expressed on E. coli) [Brand 1986]; 0.024 mM for valine [Brand 1986]; 0.102 mM for ATP [Brand 1986]
kcat in Geobacillus stearothermophilus: 2.9 s-1 for valine [Brand 1986]; 5.65 s-1 for valine (enzyme expressed in E. coli) [Brand 1986]
Specific activity in Geobacillus stearothermophilus: 0.0045 µmol/min/mg [Kakitani 1986]
Subunits in Geobacillus stearothermophilus: monomer (1 * 100000, SDS-PAGE) [Kakitani 1986]
Molecular weight in Geobacillus stearothermophilus: 100000 Da (1 * 100000, SDS-PAGE) [Kakitani 1986]; 110000 Da (gel filtration) [Kakitani 1986]
pH optimum in Geobacillus stearothermophilus: 8 (52°C, aminoacylation) [Kakitani 1986]; 8.5 (30E, aminoacylation) [Kakitani 1986]
pH range in Geobacillus stearothermophilus: 6.5-10 (6.5: 30-40% of maximal activity, 10: 10% of maximal activity) [Kakitani 1986]
Temperature optimum in Geobacillus stearothermophilus: 52 °C [Kakitani 1986]
Cloning in Geobacillus stearothermophilus: expression in Escherichia coli [Brand 1986]
Natural substrates and products in Haloferax volcanii: ATP + L-valine + tRNAVal -> AMP + diphosphate + L-valyl-tRNAVal [Ramesh 2001]
Substrates and products in Haloferax volcanii: ATP + L-valine + tRNAiMet,GAC mutant -> AMP + diphosphate + L-valyl-tRNAiMet,GAC mutant (anticodon CAU to GAC initiator tRNA mutant, i.e. G34C36 mutant, is aminoacylated in vitro and in vivo, its anticodon sequence corresponds to the one of tRNAVal) [Ramesh 2001]; ATP + L-valine + tRNAVal -> AMP + diphosphate + L-valyl-tRNAVal (tRNA recognition mechanism, the anticodon sequence is important for the aminoacylation) [Ramesh 2001]
Cofactors in Haloferax volcanii: ATP [Ramesh 2001]
Variants in Haloferax volcanii: construction of mutant tRNAs [Ramesh 2001]
Natural substrates and products in Anabaena sp.: ATP + L-valine + tRNAVal -> AMP + diphosphate + L-valyl-tRNAVal [Olmedo-Verd 2011]
Substrates and products in Anabaena sp.: ATP + L-valine + tRNAVal(GAC) -> AMP + diphosphate + L-valyl-tRNAVal(GAC) [Olmedo-Verd 2011]; ATP + L-valine + tRNAVal(UAC) -> AMP + diphosphate + L-valyl-tRNAVal(UAC) [Olmedo-Verd 2011]; ATP + L-valine + tRNAVal(UAC-2) -> AMP + diphosphate + L-valyl-tRNAVal(UAC-2) [Olmedo-Verd 2011]
Cofactors in Anabaena sp.: ATP [Olmedo-Verd 2011]
KM in Anabaena sp.: 0.00061 mM for tRNAVal(GAC) (in 100 mM HEPES (pH 7.2), 20 mM KCl, 30 mM MgCl2, at 30°C) [Olmedo-Verd 2011]; 0.00108 mM for tRNAVal(UAC-2) (in 100 mM HEPES (pH 7.2), 20 mM KCl, 30 mM MgCl2, at 30°C) [Olmedo-Verd 2011]; 0.00208 mM for tRNAVal(UAC) (in 100 mM HEPES (pH 7.2), 20 mM KCl, 30 mM MgCl2, at 30°C) [Olmedo-Verd 2011]; 0.1926 mM for L-valine (in 100 mM HEPES (pH 7.2), 20 mM KCl, 30 mM MgCl2, at 30°C) [Olmedo-Verd 2011]; 0.2005 mM for ATP (in 100 mM HEPES (pH 7.2), 20 mM KCl, 30 mM MgCl2, at 30°C) [Olmedo-Verd 2011]
kcat in Anabaena sp.: 0.074 s-1 for L-valine (at pH and °C) [Olmedo-Verd 2011]
Localisation in Anabaena sp.: thylakoid [Olmedo-Verd 2011]
Cloning in Anabaena sp.: expressed in Escherichia coli C41(DE3) cells [Olmedo-Verd 2011]
Purification in Anabaena sp.: His-Trap column chromatography, and PD-10 gel filtration [Olmedo-Verd 2011]
Natural substrates and products in Nostoc sp. PCC 7120 = FACHB-418: ATP + L-valine + tRNAVal -> AMP + diphosphate + L-valyl-tRNAVal [Santamaria-Gomez 2016]; interaction of membrane-anchored ValRS with ATP synthase, analysis of the impact of the interaction on the activity of ValRS by measuring aminoacylation activity in whole cell extracts of the wild-type strain and the Anabaena 1C mutant, where the interaction between ValRS and ATP synthase is not expected to occur, analysis of aminoacyl-tRNA synthetases protein interactions, overview [Santamaria-Gomez 2016]
Cofactors in Nostoc sp. PCC 7120 = FACHB-418: ATP [Santamaria-Gomez 2016]
Metals and ions in Nostoc sp. PCC 7120 = FACHB-418: Mg2+ (required) [Santamaria-Gomez 2016]
Function in Nostoc sp. PCC 7120 = FACHB-418: evolution (the enzyme belongs to the class I aminoacyl-tRNA synthetases) [Santamaria-Gomez 2016]; analysis of aminoacyl-tRNA synthetases protein interactions, overview. The Anabaena sp. ValRs is a CAAD-containing aaRSs, the CAAD domain possesses an inherent membrane targeting ability [Santamaria-Gomez 2016]; physiological function (in Anabaena sp. PCC 7120, ValRS acts as a hub for the nucleation of a translational complex by attracting other aaRSs to the membranes) [Santamaria-Gomez 2016]
Localisation in Nostoc sp. PCC 7120 = FACHB-418: out of the 20 aaRSs, only ValRS is found to localize in thylakoid membranes whereas the other enzymes occupy the soluble portion of the cytoplasm, analysis of aminoacyl-tRNA synthetases protein interactions, overview [Santamaria-Gomez 2016]; thylakoid membrane (ValRS is anchored to thylakoid membranes by means of the CAAD domain) [Santamaria-Gomez 2016]
pH optimum in Nostoc sp. PCC 7120 = FACHB-418: 7.2 (assay at) [Santamaria-Gomez 2016]
Temperature optimum in Nostoc sp. PCC 7120 = FACHB-418: 30 °C (assay at) [Santamaria-Gomez 2016]
Cloning in Nostoc sp. PCC 7120 = FACHB-418: gene valS, phylogenetic analysis, recombinant expression of the enzyme in Escherichia coli strain C41(DE3), recombinant expression of GFP-tagged enzyme in Anabaena sp. in membranes [Santamaria-Gomez 2016]
Purification in Nostoc sp. PCC 7120 = FACHB-418: native enzyme from chloroplast membranes by ultracentrifugation, solubilization with 1%n-dodecyl-beta-D-maltoside, and again ultracentrifugation, recombinant enzyme from Escherichia coli strain C41(DE3), recombinant GFP-tagged enzyme from Anabaena sp. membranes [Santamaria-Gomez 2016]
Cofactors in Oryza sativa Japonica Group: ATP [Wang 2016]
Metals and ions in Oryza sativa Japonica Group: Mg2+ (required) [Wang 2016]
Function in Oryza sativa Japonica Group: malfunction (a single base change in OsValRS2 causes virescent to albino mutant phenotypes in seedlings and white panicles at heading, termed the white panicle 1 (wp1) mutant. The white panicle1 mutant form of a Val-tRNA synthetase from Oryza sativa is targeted to both chloroplasts and mitochondria. The wp1 mutants are defective in early chloroplast development, and wp1 is impaired in chloroplast ribosome biogenesis. Expression of nuclear-encoded photosynthetic genes is significantly repressed, while expression of many chloroplast-encoded genes also changed significantly in wp1 mutants, although mRNA levels of some genes are higher in wp1 than in wild-type. Phenotype, overview) [Wang 2016]; physiological function (the Val-tRNA synthetase OsValRS2 regulates chloroplast ribosome biogenesis in rice and is essential for early chloroplast development) [Wang 2016]
Localisation in Oryza sativa Japonica Group: chloroplast [Wang 2016]; mitochondrion [Wang 2016]; the white panicle1 mutant WP1 form of a Val-tRNA synthetase (OsValRS2) from Oryza sativa is targeted to both chloroplasts and mitochondria [Wang 2016]
Source tissue in Oryza sativa Japonica Group: panicle [Wang 2016]; seedling [Wang 2016]
Variants in Oryza sativa Japonica Group: a single base change in OsValRS2, changing a Trp into a Cys, causes virescent to albino mutant phenotypes in seedlings and white panicles at heading, the mutant is termed the white panicle 1 (wp1) mutant. The white panicle1 mutant form of a Val-tRNA synthetase (OsValRS2) from Oryza sativa is targeted to both chloroplasts and mitochondria. The wp1 mutants are defective in early chloroplast development, and wp1 is impaired in chloroplast ribosome biogenesis. Expression of nuclear-encoded photosynthetic genes is significantly repressed, while expression of many chloroplast-encoded genes also changed significantly in wp1 mutants, although mRNA levels of some genes are higher in wp1 than in wild-type. Phenotype, overview [Wang 2016]
Cloning in Oryza sativa Japonica Group: gene Os03g0694900 encodes wild-type OsValRS, and gene LOC_Os07g06940 encodes enzyme mutant WP1, map-based cloning of the WP1 gene to the short arm of chromosome 7 between two simple sequence repeat markers, Bs8 and Bs1, DNA and amino acid sequence determination and analysis [Wang 2016]
Substrates and products in Oryctolagus cuniculus: ATP + L-valine + tRNAVal -> AMP + diphosphate + L-valyl-tRNAVal [Bee 1989a, Bee 1989b, Motorin 1987]
Specific activity in Oryctolagus cuniculus: 0.252 µmol/min/mg [Bee 1989a]; 0.04 µmol/min/mg [Motorin 1987]
Source tissue in Oryctolagus cuniculus: liver [Bee 1989a, Bee 1989b, Motorin 1987]
Subunits in Oryctolagus cuniculus: x * 140000, SDS-PAGE, valyl-tRNA synthetase component purified from the heterotypic complex [Bee 1989a]; monomer (1 * 140000, SDS-PAGE) [Bee 1989b]
Molecular weight in Oryctolagus cuniculus: heterotypic complex of valyl-tRNA synthetase with elongation factor I has a MW of 700000, gel filtration [Bee 1989a]; 140000 Da (x * 140000, SDS-PAGE, valyl-tRNA synthetase component purified from the heterotypic complex) [Bee 1989a]; 135000 Da (glycerol density gradient centrifugation) [Bee 1989b]; 140000 Da (1 * 140000, SDS-PAGE) [Bee 1989b]; 800000 Da (high-molecular-mass complex, gel filtration) [Motorin 1987]
Storage in Oryctolagus cuniculus: -20°C, 50% glycerol, 5 months stable, heterotypic complex [Bee 1989a]; -20°C, 50% glycerol, 0.1% detergent, stable for several months [Bee 1989b]
Purification in Oryctolagus cuniculus: heterotypic complex in association with elongation factor [Bee 1989a]

Enzyme: EC 6.1.1.9: valine-tRNA ligase.
Protein in Saccharomyces cerevisiae: studied in [Bhanot 1974, Freist 1976, Bee 1989b, Felter 1981, Black 1983, Black 1985, Massey 2006, Chang 2008]; gene VAS1, cytoplasmic and mitochondrial isozymes [Chang 2006]
Names used in Saccharomyces cerevisiae: ValRS [Massey 2006, Chang 2008]; Valyl-tRNA synthetase [Massey 2006, Chang 2006, Chang 2008]
Protein in Euglena gracilis: studied in [Colas 1982, Imbault 1982, Sarantoglou 1980]
Protein in Rattus norvegicus: studied in [Godar 1988]
Protein in Homo sapiens: studied in [Jiang 2005, Chang 2008, Rorbach 2008]; VARS1 (P26640) (cytoplasmic valRS; gene VARS) [Massey 2006]; gene VARS2 [Montanari 2010]
Names used in Homo sapiens: Valyl-tRNA synthetase [Jiang 2005, Massey 2006, Chang 2008, Montanari 2010]; ValRS [Massey 2006, Chang 2008]; mitochondrial valyl tRNA synthetase [Rorbach 2008]; MTTV [Rorbach 2008]
Protein in Mycolicibacterium smegmatis: studied in [Natarajan 1979]
Protein in Geobacillus stearothermophilus: studied in [Brand 1986]; NCA 1503 [Kakitani 1986]
Protein in Haloferax volcanii: studied in [Ramesh 2001]
Names used in Haloferax volcanii: G7a [Ramesh 2001]; Synthetase, valyl-transfer ribonucleate [Ramesh 2001]; Valine transfer ribonucleate ligase [Ramesh 2001]; Valine translase [Ramesh 2001]; Valine--tRNA ligase [Ramesh 2001]; ValRS [Ramesh 2001]; Valyl transfer ribonucleic acid synthetase [Ramesh 2001]; Valyl-transfer ribonucleate synthetase [Ramesh 2001]; Valyl-transfer RNA synthetase [Ramesh 2001]; Valyl-tRNA ligase [Ramesh 2001]; Valyl-tRNA synthetase [Ramesh 2001]
Protein in Anabaena sp.: studied in [Olmedo-Verd 2011]
Names used in Anabaena sp.: ValRS [Olmedo-Verd 2011]; Valyl-tRNA synthetase [Olmedo-Verd 2011]
Protein in Nostoc sp. PCC 7120 = FACHB-418: valS (Q8YX97) (i.e. Anabaena sp. {PCC 7120}, or SAG 25.82, or UTEX 2576) [Santamaria-Gomez 2016]
Names used in Nostoc sp. PCC 7120 = FACHB-418: ValRS [Santamaria-Gomez 2016]; valS [Santamaria-Gomez 2016]; valyl-tRNAsynthetase [Santamaria-Gomez 2016]
Protein in Oryza sativa Japonica Group: Os03g0694900 (Q851K9) [Wang 2016]
Names used in Oryza sativa Japonica Group: Os03g0694900 [Wang 2016]; OsValRS2 [Wang 2016]; Val-tRNA synthetase [Wang 2016]; white panicle1 [Wang 2016]
Protein in Oryctolagus cuniculus: studied in [Bee 1989a, Bee 1989b, Motorin 1987]

References:
[Bhanot 1974] Bhanot, O.S.; Kucan, Z.; Aoyagi, S.; Lee, F.C.; Chambers, R.W. Purification of tyrosine:tRNA ligase, valine:tRNA ligase, alanine:tRNA ligase, and isoleucine:tRNA ligase from Saccharomyces cerevisiae alphaS288C (1974), Methods Enzymol., 29E, 547-576.
[Colas 1982] Colas, B.; Imbault, P.; Sarantoglou, V.; Boulanger, Y.; Weil, J.H. Chloroplastic and cytoplasmic valyl- and leucyl-tRNA synthetases from Euglena gracilis. Comparative study of their structural properties (1982), Biochim. Biophys. Acta, 697, 71-77.
[Imbault 1982] Imbault, P.; Sarantoglou, V.; Weil, J.H. Properties of purified chloroplastic and cytoplasmic valyl- and leucyl-tRNA synthetases from Euglena gracilis (1982), Phytochemistry, 21, 1189-1193.
[Freist 1976] Freist, W.; von der Haar, F.; Faulhammer, H.; Cramer, F. Valyl-tRNA, isoleucyl-tRNA and tyrosyl-tRNA synthetase from baker's yeast. Substrate specificity with regard to ATP analogs and mechanism of the aminoacylation reaction (1976), Eur. J. Biochem., 66, 493-497.
[Bee 1989a] Bee, G.; Kerjan, P.; Zha, X.D.; Waller, J.P. Valyl-tRNA synthetase from rabbit liver. Purification as a heterotypic complex in association with elongation factor 1 (1989), J. Biol. Chem., 264, 21131-21137.
[Bee 1989b] Bee, G.; Waller, J.P. Valyl-tRNA synthetase from rabbit liver. II. The enzyme derived from the high-Mr complex displays hydrophobic as well as polyanion-binding properties (1989), J. Biol. Chem., 264, 21138-21143.
[Godar 1988] Godar, D.E.; Yang, D.C.H. Mammalian high molecular weight and monomeric forms of valyl-tRNA synthetase (1988), Biochemistry, 27, 2181-2186.
[Natarajan 1979] Natarajan, V.; Gopinathan, K.P. Purification and properties of valyl-tRNA synthetase from Mycobacterium smegmatis (1979), Biochim. Biophys. Acta, 568, 253-263.
[Sarantoglou 1980] Sarantoglou, V.; Imbault, P.; Weil, J.H. The use of affinity elution from blue dextran Sepharose by yeast tRNA2Val in the complete purification of the cytoplasmic valyl-tRNA synthetase from Euglena gracilis (1980), Biochem. Biophys. Res. Commun., 93, 134-140.
[Felter 1981] Felter, S.; Diatewa, M.; Schneider, C.; Stahl, A.J.C. Yeast mitochondrial and cytoplasmic valyl-tRNA synthetases (1981), Biochem. Biophys. Res. Commun., 98, 727-734.
[Black 1983] Black, S. A novel thiol-dependent arsenite-sensitive valyl-tRNA synthetase activity from yeast (1983), J. Biol. Chem., 258, 2112-2114.
[Black 1985] Black, S. Inhibition of the reductive activation of a valyl-tRNA synthetase from yeast by unsaturated fatty acids and associated observations on newly found lipophilic substances from yeast (1985), J. Biol. Chem., 260, 433-440.
[Brand 1986] Brand, N.J.; Fersht, A.R. Molecular cloning of the gene encoding the valyl-tRNA synthetase from Bacillus stearothermophilus (1986), Gene, 44, 139-142.
[Kakitani 1986] Kakitani, M.; Tonomura, B.; Hiromi, K. Valyl-tRNA synthetase from Bacillus stearothermophilus. Purification and binding with the substrates L-valine and ATP (1986), Agric. Biol. Chem., 50, 2437-2444.
[Motorin 1987] Motorin, Y.A.; Wolfson, A.D.; Orlowsky, A.F.; Gladilin, K.L. Purification of valyl-tRNA synthetase high-molecular-mass complex from rabbit liver (1987), FEBS Lett., 220, 363-365.
[Ramesh 2001] Ramesh, V.; RajBhandary, U.L. Importance of the anticodon sequence in the aminoacylation of tRNAs by methionyl-tRNA synthetase and by valyl-tRNA synthetase in an archaebacterium (2001), J. Biol. Chem., 276, 3660-3665.
[Jiang 2005] Jiang, S.; Wolfe, C.L.; Warrington, J.A.; Norcum, M.T. Three-dimensional reconstruction of the valyl-tRNA synthetase/elongation factor-1H complex and localization of the delta subunit (2005), FEBS Lett., 579, 6049-6054.
[Massey 2006] Massey, S.E. Basic faced alpha-helices are widespread in the peptide extensions of the eukaryotic aminoacyl-tRNA synthetases (2006), In Silico Biol., 6, 259-273.
[Chang 2006] Chang, K.J.; Lin, G.; Men, L.C.; Wang, C.C. Redundancy of non-AUG initiators. A clever mechanism to enhance the efficiency of translation in yeast (2006), J. Biol. Chem., 281, 7775-7783.
[Chang 2008] Chang, C.P.; Lin, G.; Chen, S.J.; Chiu, W.C.; Chen, W.H.; Wang, C.C. Promoting the formation of an active synthetase/tRNA complex by a nonspecific tRNA-binding domain (2008), J. Biol. Chem., 283, 30699-30706.
[Rorbach 2008] Rorbach, J.; Yusoff, A.A.; Tuppen, H.; Abg-Kamaludin, D.P.; Chrzanowska-Lightowlers, Z.M.; Taylor, R.W.; Turnbull, D.M.; McFarland, R.; Lightowlers, R.N. Overexpression of human mitochondrial valyl tRNA synthetase can partially restore levels of cognate mt-tRNAVal carrying the pathogenic C25U mutation (2008), Nucleic Acids Res., 36, 3065-3074.
[Montanari 2010] Montanari, A.; De Luca, C.; Frontali, L.; Francisci, S. Aminoacyl-tRNA synthetases are multivalent suppressors of defects due to human equivalent mutations in yeast mt tRNA genes (2010), Biochim. Biophys. Acta, 1803, 1050-1057.
[Olmedo-Verd 2011] Olmedo-Verd, E.; Santamaria-Gomez, J.; Ochoa de Alda, J.A.; Ribas de Pouplana, L.; Luque, I. Membrane anchoring of aminoacyl-tRNA synthetases by convergent acquisition of a novel protein domain (2011), J. Biol. Chem., 286, 41057-41068.
[Santamaria-Gomez 2016] Santamaria-Gomez, J.; Ochoa de Alda, J.A.; Olmedo-Verd, E.; Bru-Martinez, R.; Luque, I. Sub-cellular localization and complex formation by aminoacyl-tRNA synthetases in cyanobacteria evidence for interaction of membrane-anchored ValRS with ATP synthase (2016), Front. Microbiol., 7, 857 .
[Wang 2016] Wang, Y.; Wang, C.; Zheng, M.; Lyu, J.; Xu, Y.; Li, X.; Niu, M.; Long, W.; Wang, D.; Wang, H.; Terzaghi, W.; Wang, Y.; Wan, J. White panicle1, a Val-tRNA synthetase regulating chloroplast ribosome biogenesis in rice, is essential for early chloroplast development (2016), Plant Physiol., 170, 2110-2123 .